An enzyme

Reaction:
* geranylgeranyl diphosphate = (-)-spiroviolene + diphosphate

Reactions in KEGG:
* Geranylgeranyl diphosphate <=> (-)-Spiroviolene + Diphosphate (R11823)

Substrates:
* geranylgeranyl diphosphate

Products:
* (-)-spiroviolene; diphosphate

Name of this enzyme: (-)-spiroviolene synthase
EC 4.2.3.158
Class: Lyases > Carbon-oxygen lyases > Acting on phosphates
Systematic name: geranylgeranyl-diphosphate diphosphate-lyase [cyclizing, (-)-spiroviolene-forming]

Comment:
* The enzyme, which forms the diterpene (-)-spiroviolene, has been characterized from the bacterium Streptomyces violens.

Orthologs:
* (-)-spiroviolene synthase (K28676)

History:
* EC 4.2.3.158 created 2017

References:
* Rabe P et al. Mechanistic Investigations of Two Bacterial Diterpene Cyclases: Spiroviolene Synthase and Tsukubadiene Synthase. Angew Chem Int Ed Engl 56:2776-2779 (2017) PMID:28146322
* Xu H and Dickschat JS. Revision of the Cyclisation Mechanism for the Diterpene Spiroviolene and Investigations of Its Mass Spectrometric Fragmentation. Chembiochem 22:850-854 (2021) PMID:33084237
